JADE1 (PHD finger protein 17)
Signalling relations curated in SPIKE. Organism: Homo sapiens.

- Member of: ING4-MYST2 (complex); ING5-MYST2 (complex)
- Upstream: MYC activates (+) JADE1 by transcription regulation. MYC putative target genes [Zeller 2006, PMID 17093053]
- Interacts with: VHL (IP) [PMID 16713569]; UBE3A (IP) [PMID 16713569]